Organism: Homo sapiens

Regulation collected from pathway and interaction resources:
1. FOXP3 (Forkhead box protein P3) regulates transcription of [this gene product] [HTRIdb; PMID 20554955]
2. Binding partners, no direction known: [this gene product] [DIP, HINT; PMID 26416729, 27991902, 28479061]

Intercellular roles and location: cell surface, extracellular, intracellular, ion channel, plasma membrane, receptor, transmembrane, transporter

Target: GLRA3
Identifier: O75311
Protein name: Glycine receptor subunit alpha-3